# Collagen type XI trimer variant 3
Organism: Mus musculus
Complex Portal accession: CPX-2977
Also called: Type XI collagen variant 3
Assembly: Heterotrimer.

Form the fibrils of tendon, ligaments and bones, also present in skin. In bones the fibrils are mineralized with calcium hydroxyapatite. Located within heterotypic fibrils and might actually constitute the core of fibrils. May play an important role in fibrillogenesis by controlling lateral growth of collagen II fibrils.

Properties: Triple-helices consisting of about 1000 amino acids per chain forming a coiled coil structure. Each polypeptide forms a left-handed helix in which every third residue, glycine, comes into the center of the superhelix. Propeptides (telopeptides) at both ends of the molecular precursor undergo highly complex fibrillogenesis.

Gene Ontology: collagen type XI trimer (GO:0005592); extracellular matrix structural constituent (GO:0005201); extracellular matrix (GO:0031012)

Components:
1. Col5a1 (Collagen alpha-1(V) chain, UniProt O88207), 1 copy
2. Col5a2 (Collagen alpha-2(V) chain, UniProt Q3U962), 1 copy
3. Col11a1 (Collagen alpha-1(XI) chain, UniProt Q61245), 1 copy

Evidence: biological system reconstruction evidence based on inference from background scientific knowledge used in manual assertion (ECO:0005547)
References: PMID 1916105, PMID 17876790